Fancb mouse PMID:26658157
GO-CAM causal activity model. Organism: Mus musculus.
Gene products: Fancb

Activities in causal order:
1. activity of Fancb [PMID 26658157]
   occurs in: hematopoietic stem cell [PMID 26658157]
   is causally upstream of or within gene expression [PMID 26658157]

2. activity of Fancb [PMID 26658157]
   occurs in: progenitor cell [PMID 26658157]
   is causally upstream of or within gene expression [PMID 26658157]

3. activity of Fancb [PMID 26658157]
   is causally upstream of or within cell quiescence [PMID 26658157]

4. activity of Fancb [PMID 26658157]
   is causally upstream of or within hematopoietic stem cell differentiation [PMID 26658157]

5. activity of Fancb [PMID 26658157]
   is causally upstream of or within step 6 (response to xenobiotic stimulus) [PMID 26658157]

6. response to xenobiotic stimulus
   mytomycin C

7. activity of Fancb [PMID 26658157]
   is causally upstream of or within bone marrow development [PMID 26658157]

8. activity of Fancb [PMID 26658157]
   is causally upstream of or within step 9 (response to stress) [PMID 26658157]

9. response to stress
   myelotoxic stress

10. activity of Fancb [PMID 26658157]
   is causally upstream of or within response to 5-fluorouracil [PMID 26658157]